Participation of CD14 in TLR4 signaling pathways triggered by sLPS and rLPS
Co-operation of TLR4 and raft proteins in LPS-induced pro-inflammatory signaling . Agnieszka Płóciennikowska, et al. Cell Mol Life Sci. 2015;72:557-581. PMC4293489, F2

Participation of CD14 in TLR4 signaling pathways triggered by sLPS and rLPS. a In the presence of CD14, sLPS and rLPS activate TLR4 and trigger MyD88- and TRIF-dependent pathways with similar intensity. b, c Studies performed on macrophages bearing the Heedless mutation of Cd14 have indicated that sLPS requires CD14 to activate TLR4 (b), while rLPS can induce TRIF-dependent signaling of TLR4 in CD14-deficient cells (c). d–f Other studies suggest that the requirement of CD14 for activation of TLR4 varies depending on the concentration of the endotoxin. At low concentrations, sLPS or rLPS are unable to activate TLR4 without the involvement of CD14 (d). At higher doses of sLPS, CD14 is dispensable for initiation of MyD88-dependent pathway of TLR4, although the production of TNF-α is submaximal in these conditions (e). When present in relatively high concentrations, rLPS can induce submaximal activation of both signaling pathways of TLR4 without binding to CD14 (f)

Automatic matches of the figure's words to Homo sapiens gene names (unchecked): CD14, TLR4, MYD88
